MNXR189359: citrate:N6-acetyl-N6-hydroxy-L-lysine ligase (ADP-forming)

Reaction: Aerobactin + 4 ADP + 4 phosphate = citrate + 2 N(6)-acetyl-N(6)-hydroxy-L-lysine + 4 ATP + 2 H2O
Not balanced or not checked.
EC numbers: 6.3.2.27 (Transferred entry: 6.3.2.38 and 6.3.2.39)

The same reaction in each source database:
- ModelSEED rxn06661 (citrate:N6-acetyl-N6-hydroxy-L-lysine ligase (ADP-forming); R04357): 2 H2O + 4 ATP + Citrate + 2 N6-Acetyl-N6-hydroxylysine = 4 ADP + 4 Phosphate + 4 H+ + Aerobactin
